Complex: GLP1R-RAMP1 complex
Species: Homo sapiens
Database: CORUM
Description: Receptor activity-modulating proteins (RAMPs) are accessory molecules that form complexes with specific G protein-coupled receptors (GPCRs) and modulate their functions. RAMPs modulate both G protein dependent and independent signal transduction among the glucagon receptor family members in a receptor-specific manner (PMID: 35256936).
Functions: G-protein alpha-subunit binding; G protein-coupled receptor signaling pathway; cAMP-mediated signaling; arrestin family protein binding
Cell line: COS-7 cells; HEK293A cells
Purification: bioluminescence resonance energy transfer; immunostaining
Reference: PMID 35256936

Subunits (2):
- GLP1R (glucagon like peptide 1 receptor): Glucagon-like peptide 1 receptor
- RAMP1 (receptor activity modifying protein 1): Receptor activity-modifying protein 1
